EC 2.3.1.101: formylmethanofuran--tetrahydromethanopterin N-formyltransferase

Class: Transferases (EC 2.-.-.-) > Acyltransferases (EC 2.3.-.-) > Transferring groups other than amino-acyl groups (EC 2.3.1.-)
Reaction catalysed:
- N-formylmethanofuran + 5,6,7,8-tetrahydromethanopterin + H(+) = N(5)-formyl-5,6,7,8-tetrahydromethanopterin + methanofuran
Rhea reactions: N-formylmethanofuran + 5,6,7,8-tetrahydromethanopterin + H(+) = N(5)-formyl-5,6,7,8-tetrahydromethanopterin + methanofuran (RHEA:18061)
Comments:
- Methanofuran is a complex 4-substituted furfurylamine and is involved in the formation of methane from CO2 in Methanobacterium thermoautotrophicum.
Pathways recorded on its proteins:
- One-carbon metabolism; methanogenesis from CO(2); 5,10-methenyl-5,6,7,8-tetrahydromethanopterin from CO(2) (8)
- One-carbon metabolism; formaldehyde degradation; formate from formaldehyde (H(4)MPT route) (4)
- Metabolic intermediate metabolism; lactate oxidation (1)

Swiss-Prot proteins (13 in 13 organisms):
- Archaeoglobus fulgidus (strain ATCC 49558 / DSM 4304 / JCM 9628 / NBRC 100126 / VC-16): ftr (O28076)
- Methanocaldococcus jannaschii (strain ATCC 43067 / DSM 2661 / JAL-1 / JCM 10045 / NBRC 100440) (Methanococcus jannaschii): ftr (Q57766)
- Methanococcoides burtonii (strain DSM 6242 / NBRC 107633 / OCM 468 / ACE-M): ftr (Q12VA6)
- Methanopyrus kandleri (strain AV19 / DSM 6324 / JCM 9639 / NBRC 100938): ftr (Q49610)
- Methanosarcina acetivorans (strain ATCC 35395 / DSM 2834 / JCM 12185 / C2A): ftr (Q8TUQ5)
- Methanosarcina barkeri (strain Fusaro / DSM 804): ftr (P55301)
- Methanosarcina mazei (strain ATCC BAA-159 / DSM 3647 / Goe1 / Go1 / JCM 11833 / OCM 88) (Methanosarcina frisia): ftr (Q8PXA1)
- Methanothermobacter thermautotrophicus (strain ATCC 29096 / DSM 1053 / JCM 10044 / NBRC 100330 / Delta H) (Methanobacterium thermoautotrophicum): ftr (P21348)
- Methanothermus fervidus (strain ATCC 43054 / DSM 2088 / JCM 10308 / V24 S): ftr (Q49168)
- Methylobacillus flagellatus (strain ATCC 51484 / DSM 6875 / VKM B-1610 / KT): ffsA (Q1H0Q5)
- Methylococcus capsulatus (strain ATCC 33009 / NCIMB 11132 / Bath): ffsA (Q9ADT1)
- Methylorubrum extorquens (strain ATCC 14718 / DSM 1338 / JCM 2805 / NCIMB 9133 / AM1) (Methylobacterium extorquens): ffsA (Q49118)
- Rhodopirellula baltica (strain DSM 10527 / NCIMB 13988 / SH1): ffsA (Q7UKZ8)
